Left side:
- piperonal: CHEBI:8240; formula C8H6O3, charge 0; SMILES O=Cc1ccc2c(c1)OCO2
- hydrogen cyanide: CHEBI:18407; formula CHN, charge 0; SMILES C#N
Right side:
- (2S)-2-(2H-1,3-benzodioxol-5-yl)-2-hydroxyacetonitrile: CHEBI:197361; formula C9H7NO3, charge 0; SMILES N#C[C@@H](O)c1ccc2c(c1)OCO2
Reaction SMILES (left to right): [H]C(=O)C1=C/C=C2/OCO/C2=C\1.C#N>>N#C[C@@H](O)C1=C/C=C2/OCO/C2=C\1
Status: approved, chemically balanced.

Enzymes curated in Swiss-Prot (1 proteins, 1 organisms):
- Manihot esculenta (Cassava) (Jatropha manihot): HNL, (S)-hydroxynitrile lyase (P52705; experimental)

These participants make up RHEA:77451: piperonal + hydrogen cyanide = (2S)-2-(2H-1,3-benzodioxol-5-yl)-2-hydroxyacetonitrile
Gene Ontology function: GO:0052892 aromatic (S)-hydroxynitrile lyase activity
Comment: Published in: Förster S., Roos J., Effenberger F., Wajant H. and Sprauer A. The first recombinant hydroxynitrile lyase and its application in the synthesis of (S)-cyanohydrins. Angew. Chem. Int. Ed. Engl. 35:437-439 (1996) DOI=10.1002/anie.199604371
Specific form of: an aromatic (S)-hydroxynitrile = an aromatic aldehyde + hydrogen cyanide (RHEA:54660)
